Organism: Pseudomonas aeruginosa PAO1
Location: Cytoplasmic

Protein: conserved hypothetical protein (PA1140); also called ylbA